RHEA:52324: nitric-oxide synthase (flavodoxin)

Enzyme classification: EC 1.14.14.47, nitric-oxide synthase (flavodoxin)
Equation: 3 reduced [flavodoxin] + 2 L-arginine + 4 O2 = 3 oxidized [flavodoxin] + 2 L-citrulline + 2 nitric oxide + 4 H2O + 5 H(+)
Left side:
- 3 x reduced [flavodoxin]: GENERIC:10622; reactive part FMNH2 (CHEBI:57618)
- 2 x L-arginine [L-argininium(1+)]: CHEBI:32682; formula C6H15N4O2, charge 1; SMILES NC(=[NH2+])NCCC[C@H]([NH3+])C(=O)[O-]
- 4 x O2 [dioxygen]: CHEBI:15379; formula O2, charge 0; SMILES O=O
Right side:
- 3 x oxidized [flavodoxin]: GENERIC:10623; reactive part FMN (CHEBI:58210)
- 2 x L-citrulline [L-citrulline zwitterion]: CHEBI:57743; formula C6H13N3O3, charge 0; SMILES NC(=O)NCCC[C@H]([NH3+])C(=O)[O-]
- 2 x nitric oxide: CHEBI:16480; formula NO, charge 0; SMILES [N]=O
- 4 x H2O [water]: CHEBI:15377; formula H2O, charge 0; SMILES O
- 5 x H(+) [hydron]: CHEBI:15378; formula H, charge 1; SMILES [H+]
Reaction SMILES (left to right): CC1=C(C)C=C2C(=C1)NC1=C(NC(=O)NC1=O)N2C[C@H](O)[C@H](O)[C@H](O)COP(=O)([O-])[O-].CC1=C(C)C=C2C(=C1)NC1=C(NC(=O)NC1=O)N2C[C@H](O)[C@H](O)[C@H](O)COP(=O)([O-])[O-].CC1=C(C)C=C2C(=C1)NC1=C(NC(=O)NC1=O)N2C[C@H](O)[C@H](O)[C@H](O)COP(=O)([O-])[O-].NC(=[NH2+])NCCC[C@H]([NH3+])C(=O)[O-].NC(=[NH2+])NCCC[C@H]([NH3+])C(=O)[O-].O=O.O=O.O=O.O=O>>CC1=C(C)C=C2C(=C1)/N=C1/C(=O)[N-]C(=O)N=C1N2C[C@H](O)[C@H](O)[C@H](O)COP(=O)([O-])[O-].CC1=C(C)C=C2C(=C1)/N=C1/C(=O)[N-]C(=O)N=C1N2C[C@H](O)[C@H](O)[C@H](O)COP(=O)([O-])[O-].CC1=C(C)C=C2C(=C1)/N=C1/C(=O)[N-]C(=O)N=C1N2C[C@H](O)[C@H](O)[C@H](O)COP(=O)([O-])[O-].NC(=O)NCCC[C@H]([NH3+])C(=O)[O-].NC(=O)NCCC[C@H]([NH3+])C(=O)[O-].[N]=O.[N]=O.[H]O[H].[H]O[H].[H]O[H].[H]O[H].[H+].[H+].[H+].[H+].[H+]
Status: approved, chemically balanced.
Cross-references: MetaCyc RXN-13568; KEGG R11711
Comment: Multi-step reaction: RHEA:52328 and RHEA:52332

Enzymes curated in Swiss-Prot (9 proteins, 9 organisms):
- Bacillus subtilis (strain 168): nos, Nitric oxide synthase oxygenase (O34453; experimental; PMID:11856757)
- Deinococcus radiodurans (strain ATCC 13939 / DSM 20539 / JCM 16871 / CCUG 27074 / LMG 4051 / NBRC 15346 / NCIMB 9279 / VKM B-1422 / R1): nos, Nitric oxide synthase oxygenase (Q9RR97; by similarity)
- Staphylococcus aureus: nos, Nitric oxide synthase oxygenase (P0A004; by similarity)
- Staphylococcus aureus (strain COL): nos, Nitric oxide synthase oxygenase (Q5HEK7; by similarity)
- Staphylococcus aureus (strain MRSA252): nos, Nitric oxide synthase oxygenase (Q6GFE2; by similarity)
- Staphylococcus aureus (strain MSSA476): nos, Nitric oxide synthase oxygenase (Q6G818; by similarity)
- Staphylococcus aureus (strain MW2): nos, Nitric oxide synthase oxygenase (P0A094; by similarity)
- Staphylococcus aureus (strain Mu50 / ATCC 700699): nos, Nitric oxide synthase oxygenase (P0A092; by similarity)
- Staphylococcus aureus (strain N315): nos, Nitric oxide synthase oxygenase (P0A093; by similarity)

Literature: PMID:19805284, PMID:18316370, PMID:12220171, PMID:17127770, PMID:11856757, PMID:25194416
